GlcNAc-(1->4)-MurNAc(oyl-L-Ala-gamma-D-iGln-L-Lys-(Gly)-D-Ala-D-Ala)-diphosphoundecaprenol (cpd23310) in ModelSEED biochemistry

formula C96H158N10O26P2, charge -2, mass 1930.0; SMILES CC(=O)N[C@H]1[C@H](O[C@H]2[C@H](O[C@H](C)C(=O)N[C@@H](C)C(=O)N[C@H](CCC(=O)N[C@@H](CCCCNC(=O)C[NH3+])C(=O)N[C@H](C)C(=O)N[C@H](C)C(=O)[O-])C(N)=O)[C@@H](NC(C)=O)[C@@H](OP(=O)([O-])OP(=O)([O-])OC/C=C(/C)CC/C=C(/C)CC/C=C(/C)CC/C=C(/C)CC/C=C(/C)CC/C=C(/C)CC/C=C(/C)CC/C=C(/C)CC/C=C(\C)CC/C=C(\C)CCC=C(C)C)O[C@@H]2CO)O[C@H](CO)[C@@H](O)[C@@H]1O; InChIKey VCKYTGCICDTHCU-OQUIGZRYSA-L

Synonyms: N-acetyl-muramoyl-(pentapeptide)-(glycyl)-N-acetylglucosamine-diphosphoundecaprenol; N-acetylmuramoyl-L-alanyl-D-isoglutaminyl-L-lysyl-(N6-glycyl)-D-alanyl-D-alanine-diphospho-undecaprenyl-N-acetylglucosamine; Und-PP-[beta-D-GlcNAc-(1->4)]-MurNAc-L-Ala-gamma-D-iGln-(N6-Gly)-L-Lys-D-Ala-D-Ala; beta-D-GlcNAc-(1->4)-MurNAc(oyl-L-Ala-gamma-D-iGln-(N6-Gly)-L-Lys-D-Ala-D-Ala)-PP-Und; ditrans,octacis-undecaprenyl-diphospho-(GlcNAc)-MurNAc-L-Ala-D-isoglutaminyl-L-Lys-(N6-Gly)-D-Ala-D-Ala; ditrans,octacis-undecaprenyldiphospho-N-acetyl-(N-acetylglucosaminyl)muramoyl-L-alanyl-gamma-D-isoglutaminyl-(N6-glycyl)-L-lysyl-D-alanyl-D-alanine; ditrans,octacis-undecaprenyldiphospho-N-acetyl-(N-acetylglucosaminyl)muramoyl-L-alanyl-gamma-D-isoglutaminyl-L-lysyl-(N6-glycyl)-D-alanyl-D-alanine; undecaprenyl-pyrophosphoryl-MurNAc-(pentapeptide)-(glycyl)-N-acetylglucosamine

MetaCyc CPD-12242

Formed in:
- GlcNAc-(1->4)-MurNAc(oyl-L-Ala-gamma-D-iGln-L-Lys-D-Ala-D-Ala)-diphosphoundecaprenol + Charged-GLY-tRNAs <=> GlcNAc-(1->4)-MurNAc(oyl-L-Ala-gamma-D-iGln-L-Lys-(Gly)-D-Ala-D-Ala)-diphosphoundecaprenol + GLY-tRNAs (rxn21614, EC 2.3.2.16)
Consumed in:
- GlcNAc-(1->4)-MurNAc(oyl-L-Ala-gamma-D-iGln-L-Lys-(Gly)-D-Ala-D-Ala)-diphosphoundecaprenol + 2 Charged-GLY-tRNAs <=> GlcNAc-(1->4)-MurNAc(oyl-L-Ala-gamma-D-iGln-L-Lys-(Gly)3-D-Ala-D-Ala)-diphosphoundecaprenol + 2 GLY-tRNAs (rxn21615, EC 2.3.2.17)